Reaction: 3,6-Anhydrogalactose + NAD+ + H2O <=> 3,6-Anhydro-D-galactonate + NADH + H+
KEGG reaction R13756

Equation
3,6-Anhydrogalactose + NAD+ + H2O <=> 3,6-Anhydro-D-galactonate + NADH + H+

Substrate-product pairs
- 3,6-Anhydrogalactose / 3,6-Anhydro-D-galactonate (RC00242)

Pathways
- Galactose metabolism (map00052)

Enzymes
- (EC 1.2.1.-)

Orthologs
- 3,6-anhydro-D-galactose dehydrogenase (danD, K29252)

Comment
- 3,6-anhydro-D-galactose dehydrogenase

References
- Lee SB et al. Metabolic pathway of 3,6-anhydro-D-galactose in carrageenan-degrading  microorganisms. Appl Microbiol Biotechnol 100:4109-21 (2016) PMID:26875872
